Reaction: Sulfoacetaldehyde + Reduced acceptor <-> Acceptor + 2-Hydroxyethanesulfonate (SABIO-RK)